Complex: Scribble cell polarity complex, DLG1-LLGL2-SCRIB variant
Organism: Homo sapiens
Complex Portal accession: CPX-6168
Also called: Scribble/Lgl/Dlg polarity protein complex

Evolutionarily conserved complex that acts as a key regulator of cell polarity and cell shape. It plays a major role in establishment, regulation, and maintenance of apicobasal polarity in epithelial cells. It localizes to the basolateral membrane in epithelial cells and is required for proper localization of the other PDZ protein complexes involved in apicobasal polarity: CRUMBS (CPX-6166, CPX-6167 and CPX-6180) and PAR.

Properties: In humans they exist five DLG (DLG1-5) and two LGL (LLGL1-2) genes.

Gene Ontology: establishment or maintenance of epithelial cell apical/basal polarity (GO:0045197); adherens junction (GO:0005912)

Components:
1. DLG1 (MAGUK scaffold protein DLG1, UniProt Q12959)
2. SCRIB (Protein scribble homolog, UniProt Q14160)
3. LLGL2 (LLGL scribble cell polarity complex component 2, UniProt Q6P1M3)

Evidence: biological system reconstruction evidence based on inference from background scientific knowledge used in manual assertion (ECO:0005547)
References: PMID 32411799, PMID 23397623